Curated chemical-gene interactions, Comparative Toxicogenomics Database
Organism: Homo sapiens

The compound results in increased expression of mRNA:
- CDC14A, CDKN2A, CDKN2B, FABP4, FASN, INSIG1, LPL, SCD (PMID 31437187)
- CETP, CXCL8, ICAM1, SELE, TNFSF15, VCAM1 (PMID 19426978)
- ABCG1, APOE, NR1H3, PLTP (PMID 17449538)
- ABCA1, SREBF1 (PMID 16107141)
- CYP1A1, CYP1A2 (PMID 23041609)
- CYP3A4 (PMID 23732298)
- MYLIP (PMID 27598782)
- NR0B2 (PMID 32123961)
- SNCA (PMID 18841091)

The compound results in decreased expression of mRNA:
- BUB1B, CCNE1, CCNE2, CDC14B, CDC25A, CDC25C, CDC45, CDK2, E2F1, E2F2, E2F3, MCM2, MCM3, MCM4, MCM5, MCM6, ORC1, ORC6, RBL1, SKP2, TFDP1 (PMID 31437187)
- CYP11A1, STAR (PMID 17449538)
- MLXIPL (PMID 32123961)

The compound results in increased expression of protein:
- ABCA1 (PMID 27598782)
- SNCA (PMID 18841091)
- SREBF1 (PMID 23651738)

The compound results in decreased expression of protein:
- LDLR (PMID 27598782)
- POU5F1 (PMID 31932555)

Interactions in context:
- the compound inhibits the reaction [Nicotine results in decreased expression of ABCA1 mRNA] (PMID 30036686)
- the compound inhibits the reaction [Nicotine results in decreased expression of ABCA1 protein] (PMID 30036686)
- NR1H3 mutant form inhibits the reaction [the compound results in increased expression of ABCA1 mRNA] (PMID 23732298)
- the compound inhibits the reaction [Nicotine results in decreased expression of ABCG1 mRNA] (PMID 30036686)
- the compound inhibits the reaction [Nicotine results in decreased expression of ABCG1 protein] (PMID 30036686)
- the compound results in increased expression of and results in increased secretion of APOE protein (PMID 27598782)
- the compound inhibits the reaction [6-(4-chlorophenyl)imidazo(2,1-b)(1,3)thiazole-5-carbaldehyde O-(3,4-dichlorobenzyl)oxime results in increased expression of CYP2B6 mRNA] (PMID 23732298)
- the compound inhibits the reaction [Rifampin results in increased expression of CYP2B6 mRNA] (PMID 23732298)
- [the compound co-treated with NR1H3 protein] results in increased expression of CYP3A4 mRNA (PMID 23732298)
- the compound inhibits the reaction [Rifampin results in increased expression of CYP3A4 mRNA] (PMID 23732298)
- [Bexarotene co-treated with the compound] results in increased expression of FASN mRNA (PMID 32123961)
- [CD 3254 co-treated with the compound] results in increased expression of FASN mRNA (PMID 32123961)
- the compound inhibits the reaction [Lipopolysaccharides results in increased expression of ICAM1 mRNA] (PMID 19426978)
- the compound inhibits the reaction [Lipopolysaccharides results in increased secretion of IL6 protein] (PMID 16107141)
- [Bexarotene co-treated with the compound] results in decreased expression of MLXIPL mRNA (PMID 32123961)
- [Bexarotene co-treated with the compound] results in increased expression of NR0B2 mRNA (PMID 32123961)
- [CD 3254 co-treated with the compound] results in increased expression of NR0B2 mRNA (PMID 32123961)
- [the compound co-treated with NR1H3 protein] results in decreased expression of NR1H2 mRNA (PMID 31932555)
- the compound inhibits the reaction [NR1H2 protein results in increased expression of NR1H3 mRNA] (PMID 31932555)
- the compound inhibits the reaction [NR1H2 protein results in increased expression of POU5F1 mRNA] (PMID 31932555)
- [Bexarotene co-treated with the compound] results in increased expression of NR1H3 mRNA (PMID 32123961)
- [CD 3254 co-treated with the compound] results in increased expression of NR1H3 mRNA (PMID 32123961)
- the compound binds to and results in increased activity of NR1H3 protein (PMID 12932788)
- [Bexarotene co-treated with the compound] results in increased expression of NRIP1 mRNA (PMID 32123961)
- [CD 3254 co-treated with the compound] results in increased expression of NRIP1 mRNA (PMID 32123961)
- the compound inhibits the reaction [Nicotine results in decreased expression of SCARB1 mRNA] (PMID 30036686)
- the compound inhibits the reaction [Nicotine results in decreased expression of SCARB1 protein] (PMID 30036686)
- [Bexarotene co-treated with the compound] results in increased expression of SCD mRNA (PMID 32123961)
- [CD 3254 co-treated with the compound] results in increased expression of SCD mRNA (PMID 32123961)
- the compound inhibits the reaction [Lipopolysaccharides results in increased expression of SELE mRNA] (PMID 19426978)
- [Bexarotene co-treated with the compound] results in increased expression of SREBF1 mRNA (PMID 32123961)
- [CD 3254 co-treated with the compound] results in increased expression of SREBF1 mRNA (PMID 32123961)
- puag-haad inhibits the reaction [the compound results in increased expression of SREBF1 protein] (PMID 29702089)
- Resveratrol inhibits the reaction [the compound results in increased expression of SREBF1 protein] (PMID 23651738)
- the compound inhibits the reaction [Lipopolysaccharides results in increased expression of VCAM1 mRNA] (PMID 19426978)

Effects on cell and tissue processes:
- the compound results in increased cholesterol efflux, in Astrocytes, Cell Line, Tumor (PMID 27598782)
- the compound affects mitotic cell cycle process, in Liver, Cell Line (PMID 31437187)
- [the compound affects mitotic cell cycle process] which results in decreased mitotic G2 phase, in Liver, Cell Line (PMID 31437187)
- [the compound affects mitotic cell cycle process] which results in decreased mitotic S phase, in Liver, Cell Line (PMID 31437187)
- [the compound affects mitotic cell cycle process] which results in increased mitotic G1 phase, in Liver, Cell Line (PMID 31437187)
- Bexarotene promotes the reaction [[the compound affects triglyceride metabolic process] which results in increased abundance of Triglycerides], in Hepatocytes, Cell Line (PMID 32123961)
- [CD 3254 co-treated with the compound] affects triglyceride metabolic process, in Hepatocytes, Cell Line (PMID 32123961)
- [[CD 3254 co-treated with the compound] affects triglyceride metabolic process] which results in increased abundance of Triglycerides, in Hepatocytes, Cell Line (PMID 32123961)
- the compound affects triglyceride metabolic process, in Hepatocytes, Cell Line (PMID 32123961)
- [the compound affects triglyceride metabolic process] which results in increased abundance of Triglycerides, in Hepatocytes, Cell Line (PMID 32123961)
- the compound promotes the reaction [[Bexarotene affects triglyceride metabolic process] which results in increased abundance of Triglycerides], in Hepatocytes, Cell Line (PMID 32123961)

Compound: GW 3965 (MeSH C473027)
